Pathway: phospholipid metabolism
Organism: Clostridium botulinum (strain Okra / Type B1)

Class: Lipid metabolism

Member: Phosphate acyltransferase, gene plsX (CLD_2184), UniProt B1II87, EC 2.3.1.274
  a fatty acyl-[ACP] + phosphate = an acyl phosphate + holo-[ACP] [RHEA:42292]
  Location: Cytoplasm
  Evidence for the pathway: by sequence model
